lipoyl(octanoyl) transferase
Rhea reaction RHEA:17665 (part 2 of 2)

Enzyme classification: EC 2.3.1.181, lipoyl(octanoyl) transferase
Equation: octanoyl-[ACP] + L-lysyl-[protein] = N(6)-octanoyl-L-lysyl-[protein] + holo-[ACP] + H(+)
Left side:
- octanoyl-[ACP]: GENERIC:9636; reactive part O-(S-octanoylpantetheine-4'-phosphoryl)-L-serine residue (CHEBI:78463)
- L-lysyl-[protein]: GENERIC:9752; reactive part L-lysine residue (CHEBI:29969)
Right side:
- N(6)-octanoyl-L-lysyl-[protein]: GENERIC:9928; reactive part N(6)-octanoyl-L-lysine residue (CHEBI:78809)
- holo-[ACP]: GENERIC:9685; reactive part O-(pantetheine-4'-phosphoryl)-L-serine residue (CHEBI:64479)
- H(+) [hydron]: CHEBI:15378; formula H, charge 1; SMILES [H+]
Reaction SMILES (left to right): *N[C@@H](COP(=O)([O-])OCC(C)(C)[C@@H](O)C(=O)NCCC(=O)NCCSC(=O)CCCCCCC)C(*)=O.*N[C@@H](CCCC[NH3+])C(*)=O>>*N[C@@H](CCCCNC(=O)CCCCCCC)C(*)=O.*N[C@@H](COP(=O)([O-])OCC(C)(C)[C@@H](O)C(=O)NCCC(=O)NCCS)C(*)=O.[H+]
Status: approved, chemically balanced.
Gene Ontology function: GO:0033819 lipoyl(octanoyl) transferase activity
Cross-references: EcoCyc RXN0-947; MetaCyc RXN0-947; KEGG R07766

- Mycobacterium bovis (strain BCG / Pasteur 1173P2): lipB, Octanoyltransferase (A1KKQ9; by sequence model)
- Mycobacterium bovis (strain BCG / Tokyo 172 / ATCC 35737 / TMC 1019): lipB, Octanoyltransferase (C1AQD2; by sequence model)
- Mycobacterium leprae (strain Br4923): lipB, Octanoyltransferase (B8ZQK0; by sequence model)
- Mycobacterium leprae (strain TN): lipB, Octanoyltransferase (O32961; by sequence model)
- Mycobacterium marinum (strain ATCC BAA-535 / M): lipB, Octanoyltransferase (B2HHL3; by sequence model)
- Mycobacterium sp. (strain JLS): lipB, Octanoyltransferase (A3Q1S7; by sequence model)
- Mycobacterium sp. (strain KMS): lipB, Octanoyltransferase (A1UIB3; by sequence model)
- Mycobacterium sp. (strain MCS): lipB, Octanoyltransferase (Q1B6R2; by sequence model)
- Mycobacterium tuberculosis (strain ATCC 25177 / H37Ra): lipB, Octanoyltransferase (A5U4P5; by sequence model)
- Mycobacterium tuberculosis (strain ATCC 25618 / H37Rv): lipB, Octanoyltransferase (P9WK83; by sequence model)
- Mycobacterium tuberculosis (strain CDC 1551 / Oshkosh): lipB, Octanoyltransferase (P9WK82; by sequence model)
- Mycobacterium ulcerans (strain Agy99): lipB, Octanoyltransferase (A0PNH8; by sequence model)
- Mycolicibacterium gilvum (strain PYR-GCK) (Mycobacterium gilvum (strain PYR-GCK)): lipB, Octanoyltransferase (A4TBJ9; by sequence model)
- Mycolicibacterium paratuberculosis (strain ATCC BAA-968 / K-10) (Mycobacterium paratuberculosis): lipB, Octanoyltransferase (Q73YJ7; by sequence model)
- Mycolicibacterium smegmatis (strain ATCC 700084 / mc(2)155) (Mycobacterium smegmatis): lipB, Octanoyltransferase (A0R074; by sequence model)
- Mycolicibacterium vanbaalenii (strain DSM 7251 / JCM 13017 / BCRC 16820 / KCTC 9966 / NRRL B-24157 / PYR-1) (Mycobacterium vanbaalenii): lipB, Octanoyltransferase (A1TB25; by sequence model)
- Myxococcus xanthus: lipB, Octanoyltransferase (Q9X6X4)
- Neisseria gonorrhoeae (strain ATCC 700825 / FA 1090): lipB, Octanoyltransferase (Q5F8I1; by sequence model)
- Neisseria gonorrhoeae (strain NCCP11945): lipB, Octanoyltransferase (B4RLL0; by sequence model)
- Neisseria meningitidis serogroup A / serotype 4A (strain DSM 15465 / Z2491): lipB, Octanoyltransferase (Q9JUC7; by sequence model)
- Neisseria meningitidis serogroup B (strain ATCC BAA-335 / MC58): lipB, Octanoyltransferase (Q9JZA4; by sequence model)
- Neisseria meningitidis serogroup C (strain 053442): lipB, Octanoyltransferase (A9LZ96; by sequence model)
- Neisseria meningitidis serogroup C / serotype 2a (strain ATCC 700532 / DSM 15464 / FAM18): lipB, Octanoyltransferase (A1KU21; by sequence model)
- Nitratidesulfovibrio vulgaris (strain ATCC 29579 / DSM 644 / CCUG 34227 / NCIMB 8303 / VKM B-1760 / Hildenborough) (Desulfovibrio vulgaris): lipB, Octanoyltransferase (Q72DM3; by sequence model)
- Nitratidesulfovibrio vulgaris (strain DP4) (Desulfovibrio vulgaris): lipB, Octanoyltransferase (A1VF78; by sequence model)
- Nitratidesulfovibrio vulgaris (strain DSM 19637 / Miyazaki F) (Desulfovibrio vulgaris): lipB, Octanoyltransferase (B8DRR1; by sequence model)
- Nitrobacter hamburgensis (strain DSM 10229 / NCIMB 13809 / X14): lipB, Octanoyltransferase (Q1QLD9; by sequence model)
- Nitrobacter winogradskyi (strain ATCC 25391 / DSM 10237 / CIP 104748 / NCIMB 11846 / Nb-255): lipB, Octanoyltransferase (Q3SRU9; by sequence model)
- Nitrosococcus oceani (strain ATCC 19707 / BCRC 17464 / JCM 30415 / NCIMB 11848 / C-107): lipB, Octanoyltransferase (Q3J7W3; by sequence model)
- Nitrosomonas europaea (strain ATCC 19718 / CIP 103999 / KCTC 2705 / NBRC 14298): lipB, Octanoyltransferase (Q82UJ6; by sequence model)
- Nitrosomonas eutropha (strain DSM 101675 / C91 / Nm57): lipB, Octanoyltransferase (Q0AI04; by sequence model)
- Nitrosospira multiformis (strain ATCC 25196 / NCIMB 11849 / C 71): lipB, Octanoyltransferase (Q2Y7I8; by sequence model)
- Nocardia farcinica (strain IFM 10152): lipB, Octanoyltransferase (Q5YZ58; by sequence model)
- Nostoc punctiforme (strain ATCC 29133 / PCC 73102): lipB, Octanoyltransferase (B2IVM2; by sequence model)
- Nostoc sp. (strain PCC 7120 / SAG 25.82 / UTEX 2576): lipB, Octanoyltransferase (Q8YSA4; by sequence model)
- Novosphingobium aromaticivorans (strain ATCC 700278 / DSM 12444 / CCUG 56034 / CIP 105152 / NBRC 16084 / F199): lipB, Octanoyltransferase (Q2GC80; by sequence model)
- Oceanobacillus iheyensis (strain DSM 14371 / CIP 107618 / JCM 11309 / KCTC 3954 / HTE831): lipM, Octanoyltransferase LipM (Q8ERL9; by sequence model)
- Oleidesulfovibrio alaskensis (strain ATCC BAA-1058 / DSM 17464 / G20) (Desulfovibrio alaskensis): lipB, Octanoyltransferase (Q30XT7; by sequence model)
- Orientia tsutsugamushi (strain Boryong) (Rickettsia tsutsugamushi): lipB, Octanoyltransferase (A5CEL3; by sequence model)
- Orientia tsutsugamushi (strain Ikeda) (Rickettsia tsutsugamushi): lipB, Octanoyltransferase (B3CRE6; by sequence model)
- Paenarthrobacter aurescens (strain TC1): lipB, Octanoyltransferase (A1R5J6; by sequence model)
- Parabacteroides distasonis (strain ATCC 8503 / DSM 20701 / CIP 104284 / JCM 5825 / NCTC 11152): lipB, Octanoyltransferase (A6L9E1; by sequence model)
- Paraburkholderia phymatum (strain DSM 17167 / CIP 108236 / LMG 21445 / STM815) (Burkholderia phymatum): lipB, Octanoyltransferase (B2JC45; by sequence model)
- Paraburkholderia phytofirmans (strain DSM 17436 / LMG 22146 / PsJN) (Burkholderia phytofirmans): lipB, Octanoyltransferase (B2SWY4; by sequence model)
- Paraburkholderia xenovorans (strain LB400): lipB, Octanoyltransferase (Q146F2; by sequence model)
- Paracidovorax citrulli (strain AAC00-1) (Acidovorax citrulli): lipB, Octanoyltransferase (A1TJ32; by sequence model)
- Paracoccus denitrificans (strain Pd 1222): lipB, Octanoyltransferase (A1B3D5; by sequence model)
- Paracoccus versutus (Thiobacillus versutus): lipB, Octanoyltransferase (Q00520)
- Paramagnetospirillum magneticum (strain ATCC 700264 / AMB-1) (Magnetospirillum magneticum): lipB, Octanoyltransferase (Q2W9F0; by sequence model)
- Parasynechococcus marenigrum (strain WH8102): lipB, Octanoyltransferase (Q7U8F2; by sequence model)
- Parvibaculum lavamentivorans (strain DS-1 / DSM 13023 / NCIMB 13966): lipB, Octanoyltransferase (A7HWU9; by sequence model)
- Pasteurella multocida (strain Pm70): lipB, Octanoyltransferase (P57977; by sequence model)
- Pectobacterium atrosepticum (strain SCRI 1043 / ATCC BAA-672) (Erwinia carotovora subsp. atroseptica): lipB, Octanoyltransferase (Q6D7M7; by sequence model)
- Pectobacterium carotovorum subsp. carotovorum (strain PC1): lipB, Octanoyltransferase (C6DBV7; by sequence model)
- Pelagibacter ubique (strain HTCC1062): lipB, Octanoyltransferase (Q4FLP4; by sequence model)
- Pelobacter propionicus (strain DSM 2379 / NBRC 103807 / OttBd1): lipB, Octanoyltransferase (A1AMT7; by sequence model)
- Persephonella marina (strain DSM 14350 / EX-H1): lipB, Octanoyltransferase (C0QQ61; by sequence model)
- Photobacterium profundum (strain SS9): lipB, Octanoyltransferase (Q6LN88; by sequence model)
- Photorhabdus laumondii subsp. laumondii (strain DSM 15139 / CIP 105565 / TT01) (Photorhabdus luminescens subsp. laumondii): lipB, Octanoyltransferase (Q7N766; by sequence model)
- Picrophilus torridus (strain ATCC 700027 / DSM 9790 / JCM 10055 / NBRC 100828 / KAW 2/3): lipB2, Probable octanoyltransferase 2 (Q6KZK7; by sequence model); lipB1, Probable octanoyltransferase 1 (Q6L1M2; by sequence model)
- Polaromonas naphthalenivorans (strain CJ2): lipB, Octanoyltransferase (A1VIU0; by sequence model)
- Polaromonas sp. (strain JS666 / ATCC BAA-500): lipB, Octanoyltransferase (Q12GR3; by sequence model)
- Polynucleobacter asymbioticus (strain DSM 18221 / CIP 109841 / QLW-P1DMWA-1) (Polynucleobacter necessarius subsp. asymbioticus): lipB, Octanoyltransferase (A4T0B0; by sequence model)
- Polynucleobacter necessarius subsp. necessarius (strain STIR1): lipB, Octanoyltransferase (B1XSA5; by sequence model)
- Porphyromonas gingivalis (strain ATCC BAA-308 / W83): lipB, Octanoyltransferase (Q7MUY1; by sequence model)
- Prochlorococcus marinus (strain AS9601): lipB, Octanoyltransferase (A2BPM9; by sequence model)
- Prochlorococcus marinus (strain MIT 9211): lipB, Octanoyltransferase (A9BE20; by sequence model)
- Prochlorococcus marinus (strain MIT 9215): lipB, Octanoyltransferase (A8G3B3; by sequence model)
- Prochlorococcus marinus (strain MIT 9301): lipB, Octanoyltransferase (A3PBB9; by sequence model)
- Prochlorococcus marinus (strain MIT 9312): lipB, Octanoyltransferase (Q31CD7; by sequence model)
- Prochlorococcus marinus (strain MIT 9313): lipB, Octanoyltransferase (Q7V8V9; by sequence model)
- Prochlorococcus marinus (strain MIT 9515): lipB, Octanoyltransferase (A2BV61; by sequence model)
- Prochlorococcus marinus (strain NATL1A): lipB, Octanoyltransferase (A2C0K7; by sequence model)
- Prochlorococcus marinus (strain NATL2A): lipB, Octanoyltransferase (Q46H10; by sequence model)
- Prochlorococcus marinus (strain SARG / CCMP1375 / SS120): lipB, Octanoyltransferase (Q7VDH8; by sequence model)
- Prochlorococcus marinus subsp. pastoris (strain CCMP1986 / NIES-2087 / MED4): lipB, Octanoyltransferase (Q7V2R8; by sequence model)
- Prochlorothrix hollandica: lipB, Octanoyltransferase (Q51854)
- Pseudarthrobacter chlorophenolicus (strain ATCC 700700 / DSM 12829 / CIP 107037 / JCM 12360 / KCTC 9906 / NCIMB 13794 / A6) (Arthrobacter chlorophenolicus): lipB, Octanoyltransferase (B8HGZ8; by sequence model)
- Pseudoalteromonas atlantica (strain T6c / ATCC BAA-1087): lipB, Octanoyltransferase (Q15VL2; by sequence model)
- Pseudoalteromonas translucida (strain TAC 125): lipB, Octanoyltransferase (Q3IJ80; by sequence model)
- Pseudomonas aeruginosa (strain ATCC 15692 / DSM 22644 / CIP 104116 / JCM 14847 / LMG 12228 / 1C / PRS 101 / PAO1): lipB, Octanoyltransferase (Q9X6V9; by sequence model)
- Pseudomonas aeruginosa (strain LESB58): lipB, Octanoyltransferase (B7V8B6; by sequence model)
- Pseudomonas aeruginosa (strain UCBPP-PA14): lipB, Octanoyltransferase (Q02SG4; by sequence model)
- Pseudomonas entomophila (strain DSM 28517 / CCUG 61470 / CECT 7985 / L48): lipB, Octanoyltransferase (Q1I4G0; by sequence model)
- Pseudomonas fluorescens (strain ATCC BAA-477 / NRRL B-23932 / Pf-5): lipB, Octanoyltransferase (Q4K5G9; by sequence model)
- Pseudomonas fluorescens (strain Pf0-1): lipB, Octanoyltransferase (Q3K6A3; by sequence model)
- Pseudomonas fluorescens (strain SBW25): lipB, Octanoyltransferase (C3K2L9; by sequence model)
- Pseudomonas paraeruginosa (strain DSM 24068 / PA7) (Pseudomonas aeruginosa (strain PA7)): lipB, Octanoyltransferase (A6V0B3; by sequence model)
- Pseudomonas putida (strain ATCC 47054 / DSM 6125 / CFBP 8728 / NCIMB 11950 / KT2440): lipB, Octanoyltransferase (Q88DM4; by sequence model)
- Pseudomonas putida (strain ATCC 700007 / DSM 6899 / JCM 31910 / BCRC 17059 / LMG 24140 / F1): lipB, Octanoyltransferase (A5W9I6; by sequence model)
- Pseudomonas putida (strain GB-1): lipB, Octanoyltransferase (B0KJX5; by sequence model)
- Pseudomonas putida (strain W619): lipB, Octanoyltransferase (B1J143; by sequence model)
- Pseudomonas savastanoi pv. phaseolicola (strain 1448A / Race 6) (Pseudomonas syringae pv. phaseolicola (strain 1448A / Race 6)): lipB, Octanoyltransferase (Q48DM5; by sequence model)
- Pseudomonas syringae pv. syringae (strain B728a): lipB, Octanoyltransferase (Q4ZN83; by sequence model)
- Pseudomonas syringae pv. tomato (strain ATCC BAA-871 / DC3000): lipB, Octanoyltransferase (Q87VW6; by sequence model)
- Psychrobacter arcticus (strain DSM 17307 / VKM B-2377 / 273-4): lipB, Octanoyltransferase (Q4FS63; by sequence model)
- Psychrobacter cryohalolentis (strain ATCC BAA-1226 / DSM 17306 / VKM B-2378 / K5): lipB, Octanoyltransferase (Q1QBT8; by sequence model)
- Psychromonas ingrahamii (strain DSM 17664 / CCUG 51855 / 37): lipB, Octanoyltransferase (A1SZ16; by sequence model)
- Pyrobaculum aerophilum (strain ATCC 51768 / DSM 7523 / JCM 9630 / CIP 104966 / NBRC 100827 / IM2): lipB, Probable octanoyltransferase (Q8ZUR4; by sequence model)
- Pyrobaculum arsenaticum (strain DSM 13514 / JCM 11321 / PZ6): lipB, Probable octanoyltransferase (A4WK37; by sequence model)
- Pyrobaculum calidifontis (strain DSM 21063 / JCM 11548 / VA1): lipB, Probable octanoyltransferase (A3MW04; by sequence model)
- Ralstonia nicotianae (strain ATCC BAA-1114 / GMI1000) (Ralstonia solanacearum): lipB, Octanoyltransferase (Q8Y2L2; by sequence model)
- Ralstonia pickettii (strain 12J): lipB, Octanoyltransferase (B2UE02; by sequence model)
- Renibacterium salmoninarum (strain ATCC 33209 / DSM 20767 / JCM 11484 / NBRC 15589 / NCIMB 2235): lipB, Octanoyltransferase (A9WS39; by sequence model)
- Rhizobium etli (strain ATCC 51251 / DSM 11541 / JCM 21823 / NBRC 15573 / CFN 42): lipB, Octanoyltransferase (Q2K833; by sequence model)
- Rhizobium etli (strain CIAT 652): lipB, Octanoyltransferase (B3PP01; by sequence model)
- Rhizobium johnstonii (strain DSM 114642 / LMG 32736 / 3841) (Rhizobium leguminosarum bv. viciae): lipB, Octanoyltransferase (Q1MG80; by sequence model)
- Rhizobium meliloti (strain 1021) (Ensifer meliloti) (Sinorhizobium meliloti): lipB, Octanoyltransferase (Q92QD5; by sequence model)
- Rhizorhabdus wittichii (strain DSM 6014 / CCUG 31198 / JCM 15750 / NBRC 105917 / EY 4224 / RW1) (Sphingomonas wittichii): lipB, Octanoyltransferase (A5V649; by sequence model)
- Rhodococcus jostii (strain RHA1): lipB, Octanoyltransferase (Q0SHK6; by sequence model)
- Rhodococcus opacus (strain B4): lipB, Octanoyltransferase (C1AUB9; by sequence model)
- Rhodopseudomonas palustris (strain ATCC BAA-98 / CGA009): lipB, Octanoyltransferase (Q6N514; by sequence model)
- Rhodopseudomonas palustris (strain BisA53): lipB, Octanoyltransferase (Q07L16; by sequence model)
- Rhodopseudomonas palustris (strain BisB18): lipB, Octanoyltransferase (Q211P6; by sequence model)
- Rhodopseudomonas palustris (strain BisB5): lipB, Octanoyltransferase (Q135D0; by sequence model)
- Rhodopseudomonas palustris (strain HaA2): lipB, Octanoyltransferase (Q2IXI4; by sequence model)
- Rhodopseudomonas palustris (strain TIE-1): lipB, Octanoyltransferase (B3QAV6; by sequence model)
- Rhodospirillum rubrum (strain ATCC 11170 / ATH 1.1.1 / DSM 467 / LMG 4362 / NCIMB 8255 / S1): lipB, Octanoyltransferase (Q2RSU9; by sequence model)
- Rickettsia africae (strain ESF-5): lipB, Octanoyltransferase (C3PM18; by sequence model)
- Rickettsia akari (strain Hartford): lipB, Octanoyltransferase (A8GQA5; by sequence model)
- Rickettsia bellii (strain OSU 85-389): lipB, Octanoyltransferase (A8GUN4; by sequence model)
- Rickettsia bellii (strain RML369-C): lipB, Octanoyltransferase (Q1RKI1; by sequence model)
- Rickettsia canadensis (strain McKiel): lipB, Octanoyltransferase (A8F0A0; by sequence model)
- Rickettsia conorii (strain ATCC VR-613 / Malish 7): lipB, Octanoyltransferase (Q92FX0; by sequence model)
- Rickettsia felis (strain ATCC VR-1525 / URRWXCal2) (Rickettsia azadi): lipB, Octanoyltransferase (Q4UJQ5; by sequence model)
- Rickettsia massiliae (strain Mtu5): lipB, Octanoyltransferase (A8F300; by sequence model)
- Rickettsia peacockii (strain Rustic): lipB, Octanoyltransferase (C4K2Y1; by sequence model)
- Rickettsia prowazekii (strain Madrid E): lipB, Octanoyltransferase (Q9ZC91; by sequence model)
- Rickettsia rickettsii (strain Iowa): lipB, Octanoyltransferase (B0BVP3; by sequence model)
- Rickettsia rickettsii (strain Sheila Smith): lipB, Octanoyltransferase (A8GU54; by sequence model)
- Rickettsia typhi (strain ATCC VR-144 / Wilmington): lipB, Octanoyltransferase (Q68VN7; by sequence model)
- Roseiflexus sp. (strain RS-1): lipB, Octanoyltransferase (A5US49; by sequence model)
- Rubrobacter xylanophilus (strain DSM 9941 / JCM 11954 / NBRC 16129 / PRD-1): lipB, Octanoyltransferase (Q1AT14; by sequence model)
- Ruegeria pomeroyi (strain ATCC 700808 / DSM 15171 / DSS-3) (Silicibacter pomeroyi): lipB, Octanoyltransferase (Q5LTM4; by sequence model)
- Ruthia magnifica subsp. Calyptogena magnifica: lipB, Octanoyltransferase (A1AWI7; by sequence model)
- Saccharomyces cerevisiae (strain ATCC 204508 / S288c) (Baker's yeast): LIP2, Octanoyltransferase, mitochondrial (Q06005)
- Saccharophagus degradans (strain 2-40 / ATCC 43961 / DSM 17024): lipB, Octanoyltransferase (Q21FD9; by sequence model)
- Salinibacter ruber (strain DSM 13855 / M31): lipB, Octanoyltransferase (Q2RZI1; by sequence model)
- Salinispora arenicola (strain CNS-205): lipB, Octanoyltransferase (A8LYF4; by sequence model)
- Salinispora tropica (strain ATCC BAA-916 / DSM 44818 / JCM 13857 / NBRC 105044 / CNB-440): lipB, Octanoyltransferase (A4XA20; by sequence model)
- Salmonella choleraesuis (strain SC-B67): lipB, Octanoyltransferase (Q57RU1; by sequence model)
- Salmonella paratyphi A (strain ATCC 9150 / SARB42): lipB, Octanoyltransferase (Q5PM99; by sequence model)
- Salmonella typhi: lipB, Octanoyltransferase (Q8Z8I2; by sequence model)
- Salmonella typhimurium (strain LT2 / SGSC1412 / ATCC 700720): lipB, Octanoyltransferase (Q8ZR03; by sequence model)
- Schizosaccharomyces pombe (strain 972 / ATCC 24843) (Fission yeast): SPAC4F10.05c, Probable octanoyltransferase (O36017)
- Serratia proteamaculans (strain 568): lipB, Octanoyltransferase (A8GB10; by sequence model)
- Shewanella amazonensis (strain ATCC BAA-1098 / SB2B): lipB, Octanoyltransferase (A1S8U0; by sequence model)
- Shewanella baltica (strain OS155 / ATCC BAA-1091): lipB, Octanoyltransferase (A3D7P8; by sequence model)
- Shewanella baltica (strain OS185): lipB, Octanoyltransferase (A6WRL1; by sequence model)
- Shewanella baltica (strain OS195): lipB, Octanoyltransferase (A9L013; by sequence model)
- Shewanella baltica (strain OS223): lipB, Octanoyltransferase (B8E4W5; by sequence model)
- Shewanella denitrificans (strain OS217 / ATCC BAA-1090 / DSM 15013): lipB, Octanoyltransferase (Q12QX0; by sequence model)
- Shewanella frigidimarina (strain NCIMB 400): lipB, Octanoyltransferase (Q087L4; by sequence model)
- Shewanella halifaxensis (strain HAW-EB4): lipB, Octanoyltransferase (B0TR56; by sequence model)
- Shewanella loihica (strain ATCC BAA-1088 / PV-4): lipB, Octanoyltransferase (A3QH59; by sequence model)
- Shewanella oneidensis (strain ATCC 700550 / JCM 31522 / CIP 106686 / LMG 19005 / NCIMB 14063 / MR-1): lipB, Octanoyltransferase (Q8EHQ5; by sequence model)
- Shewanella pealeana (strain ATCC 700345 / ANG-SQ1): lipB, Octanoyltransferase (A8H7D4; by sequence model)
- Shewanella piezotolerans (strain WP3 / JCM 13877): lipB, Octanoyltransferase (B8CSH6; by sequence model)
- Shewanella putrefaciens (strain CN-32 / ATCC BAA-453): lipB, Octanoyltransferase (A4Y9G1; by sequence model)
- Shewanella sediminis (strain HAW-EB3): lipB, Octanoyltransferase (A8FZ22; by sequence model)
- Shewanella sp. (strain ANA-3): lipB, Octanoyltransferase (A0KTV5; by sequence model)
- Shewanella sp. (strain MR-4): lipB, Octanoyltransferase (Q0HLK2; by sequence model)
- Shewanella sp. (strain MR-7): lipB, Octanoyltransferase (Q0HXV6; by sequence model)
- Shewanella sp. (strain W3-18-1): lipB, Octanoyltransferase (A1RGT3; by sequence model)
- Shewanella woodyi (strain ATCC 51908 / MS32): lipB, Octanoyltransferase (B1KDX2; by sequence model)
- Shigella boydii serotype 18 (strain CDC 3083-94 / BS512): lipB, Octanoyltransferase (B2TU88; by sequence model)
- Shigella boydii serotype 4 (strain Sb227): lipB, Octanoyltransferase (Q324R3; by sequence model)
- Shigella dysenteriae serotype 1 (strain Sd197): lipB, Octanoyltransferase (Q32IV0; by sequence model)
- Shigella flexneri: lipB, Octanoyltransferase (Q7UDD0; by sequence model)
- Shigella flexneri serotype 5b (strain 8401): lipB, Octanoyltransferase (Q0T6P0; by sequence model)
- Shigella sonnei (strain Ss046): lipB, Octanoyltransferase (Q3Z4G2; by sequence model)
- Sinorhizobium medicae (strain WSM419) (Ensifer medicae): lipB, Octanoyltransferase (A6U899; by sequence model)
- Sodalis glossinidius (strain morsitans): lipB, Octanoyltransferase (Q2NUV7; by sequence model)
- Solibacter usitatus (strain Ellin6076): lipB, Octanoyltransferase (Q02AK4; by sequence model)
- Sphingopyxis alaskensis (strain DSM 13593 / LMG 18877 / RB2256) (Sphingomonas alaskensis): lipB, Octanoyltransferase (Q1GTF8; by sequence model)
- Staphylococcus aureus (strain NCTC 8325 / PS 47): lipM, Octanoyltransferase LipM (Q2FY37; by sequence model)
- Staphylococcus epidermidis (strain ATCC 35984 / DSM 28319 / BCRC 17069 / CCUG 31568 / BM 3577 / RP62A): lipM, Octanoyltransferase LipM (Q5HP16; by sequence model)
- Streptomyces avermitilis (strain ATCC 31267 / DSM 46492 / JCM 5070 / NBRC 14893 / NCIMB 12804 / NRRL 8165 / MA-4680): lipB, Octanoyltransferase (Q82AP6; by sequence model)
- Streptomyces coelicolor (strain ATCC BAA-471 / A3(2) / M145): lipB, Octanoyltransferase (Q8CK04; by sequence model)
- Streptomyces griseus subsp. griseus (strain JCM 4626 / CBS 651.72 / NBRC 13350 / KCC S-0626 / ISP 5235): lipB, Octanoyltransferase (B1VZM4; by sequence model)
- Stutzerimonas stutzeri (strain A1501) (Pseudomonas stutzeri): lipB, Octanoyltransferase (A4VQZ7; by sequence model)
- Symbiobacterium thermophilum (strain DSM 24528 / JCM 14929 / IAM 14863 / T): lipM, Octanoyltransferase LipM (Q67N40; by sequence model)
- Synechococcus elongatus (strain ATCC 33912 / PCC 7942 / FACHB-805) (Anacystis nidulans R2): lipB, Octanoyltransferase (Q31KN6; by sequence model)
- Synechococcus sp. (strain ATCC 27144 / PCC 6301 / SAUG 1402/1) (Anacystis nidulans): lipB, Octanoyltransferase (Q5N180; by sequence model)
- Synechococcus sp. (strain CC9605): lipB, Octanoyltransferase (Q3AI29; by sequence model)
- Synechococcus sp. (strain CC9902): lipB, Octanoyltransferase (Q3AZ50; by sequence model)
- Synechococcus sp. (strain JA-2-3B'a(2-13)) (Cyanobacteria bacterium Yellowstone B-Prime): lipB, Octanoyltransferase (Q2JKB7; by sequence model)
- Synechococcus sp. (strain JA-3-3Ab) (Cyanobacteria bacterium Yellowstone A-Prime): lipB, Octanoyltransferase (Q2JTV2; by sequence model)
- Synechococcus sp. (strain WH7803): lipB, Octanoyltransferase (A5GJ90; by sequence model)
- Synechocystis sp. (strain ATCC 27184 / PCC 6803 / Kazusa): lipB, Octanoyltransferase (P74519; by sequence model)
- Syntrophobacter fumaroxidans (strain DSM 10017 / MPOB): lipB, Octanoyltransferase (A0LIW0; by sequence model)
- Syntrophotalea carbinolica (strain DSM 2380 / NBRC 103641 / GraBd1) (Pelobacter carbinolicus): lipB, Octanoyltransferase (Q3A7N4; by sequence model)
- Thermoanaerobacter pseudethanolicus (strain ATCC 33223 / 39E) (Clostridium thermohydrosulfuricum): lipB, Octanoyltransferase (B0K8D0; by sequence model)
- Thermoanaerobacter sp. (strain X514): lipB, Octanoyltransferase (B0K3J8; by sequence model)
- Thermobifida fusca (strain YX): lipB, Octanoyltransferase (Q47R87; by sequence model)
- Thermosynechococcus vestitus (strain NIES-2133 / IAM M-273 / BP-1): lipB, Octanoyltransferase (Q8DKM7; by sequence model)
- Thermus thermophilus (strain ATCC 27634 / DSM 579 / HB8): lipB, Octanoyltransferase (Q5SLQ3; by sequence model)
- Thermus thermophilus (strain ATCC BAA-163 / DSM 7039 / HB27): lipB, Octanoyltransferase (Q72GV2; by sequence model)
- Thiobacillus denitrificans (strain ATCC 25259 / T1): lipB, Octanoyltransferase (Q3SM28; by sequence model)
- Trichodesmium erythraeum (strain IMS101): lipB, Octanoyltransferase (Q10ZL5; by sequence model)
- Trichormus variabilis (strain ATCC 29413 / PCC 7937) (Anabaena variabilis): lipB, Octanoyltransferase (Q3M698; by sequence model)
- Tropheryma whipplei (strain TW08/27) (Whipple's bacillus): lipB, Octanoyltransferase (Q83I07; by sequence model)
- Tropheryma whipplei (strain Twist) (Whipple's bacillus): lipB, Octanoyltransferase (Q83G63; by sequence model)
- Variovorax paradoxus (strain S110): lipB, Octanoyltransferase (C5CP20; by sequence model)
- Verminephrobacter eiseniae (strain EF01-2): lipB, Octanoyltransferase (A1WF49; by sequence model)
- Vesicomyosocius okutanii subsp. Calyptogena okutanii (strain HA): lipB, Octanoyltransferase (A5CWR5; by sequence model)
- Vibrio atlanticus (strain LGP32) (Vibrio splendidus (strain Mel32)): lipB, Octanoyltransferase (B7VKE7; by sequence model)
- Vibrio campbellii (strain ATCC BAA-1116): lipB, Octanoyltransferase (A7MY97; by sequence model)
- Vibrio cholerae serotype O1 (strain ATCC 39315 / El Tor Inaba N16961): lipB, Octanoyltransferase (Q9KTF8; by sequence model)
- Vibrio cholerae serotype O1 (strain ATCC 39541 / Classical Ogawa 395 / O395): lipB, Octanoyltransferase (A5F2Y1; by sequence model)
- Vibrio parahaemolyticus serotype O3:K6 (strain RIMD 2210633): lipB, Octanoyltransferase (Q87RR0; by sequence model)
- Vibrio vulnificus (strain CMCP6): lipB, Octanoyltransferase (Q8DFD2; by sequence model)
- Vibrio vulnificus (strain YJ016): lipB, Octanoyltransferase (Q7MN16; by sequence model)
- Wigglesworthia glossinidia brevipalpis: lipB, Octanoyltransferase (Q8D326; by sequence model)
- Wolbachia pipientis subsp. Culex pipiens (strain wPip): lipB, Octanoyltransferase (B3CLJ0; by sequence model)
- Wolbachia pipientis wMel: lipB, Octanoyltransferase (Q73GE2; by sequence model)
- Wolbachia sp. subsp. Brugia malayi (strain TRS): lipB, Octanoyltransferase (Q5GT50; by sequence model)
- Xanthomonas campestris pv. campestris (strain 8004): lipB, Octanoyltransferase (Q4UYT3; by sequence model)
- Xanthomonas campestris pv. campestris (strain ATCC 33913 / DSM 3586 / NCPPB 528 / LMG 568 / P 25): lipB, Octanoyltransferase (Q8P589; by sequence model)
- Xanthomonas campestris pv. campestris (strain B100): lipB, Octanoyltransferase (B0RNP8; by sequence model)
- Xanthomonas citri pv. citri (strain 306): lipB, Octanoyltransferase (Q8PPL9; by sequence model)
- Xanthomonas euvesicatoria pv. vesicatoria (strain 85-10) (Xanthomonas campestris pv. vesicatoria): lipB, Octanoyltransferase (Q3BXQ4; by sequence model)
- Xanthomonas oryzae pv. oryzae (strain KACC10331 / KXO85): lipB, Octanoyltransferase (Q5GVR6; by sequence model)
- Xanthomonas oryzae pv. oryzae (strain MAFF 311018): lipB, Octanoyltransferase (Q2NYZ1; by sequence model)
- Xenopus tropicalis (Western clawed frog) (Silurana tropicalis): lipt2, Octanoyl-[acyl-carrier-protein]:protein N-octanoyltransferase LIPT2, mitochondrial (Q0VFH3; physiological direction left-to-right; by similarity)
- Xylella fastidiosa (strain 9a5c): lipB, Octanoyltransferase (Q9PDV9; by sequence model)
- Xylella fastidiosa (strain Temecula1 / ATCC 700964): lipB, Octanoyltransferase (Q87DZ8; by sequence model)
- Yersinia enterocolitica serotype O:8 / biotype 1B (strain NCTC 13174 / 8081): lipB, Octanoyltransferase (A1JPR8; by sequence model)
- Yersinia pestis: lipB, Octanoyltransferase (Q8ZDG9; by sequence model)
- Yersinia pestis (strain Pestoides F): lipB, Octanoyltransferase (A4TP08; by sequence model)
- Yersinia pestis bv. Antiqua (strain Antiqua): lipB, Octanoyltransferase (Q1C508; by sequence model)
- Yersinia pestis bv. Antiqua (strain Nepal516): lipB, Octanoyltransferase (Q1CKR5; by sequence model)
- Yersinia pseudotuberculosis serotype I (strain IP32953): lipB, Octanoyltransferase (Q66DF4; by sequence model)
- Yersinia pseudotuberculosis serotype IB (strain PB1/+): lipB, Octanoyltransferase (B2K875; by sequence model)
- Yersinia pseudotuberculosis serotype O:1b (strain IP 31758): lipB, Octanoyltransferase (A7FKY8; by sequence model)
- Yersinia pseudotuberculosis serotype O:3 (strain YPIII): lipB, Octanoyltransferase (B1JGB6; by sequence model)
- Zymomonas mobilis subsp. mobilis (strain ATCC 31821 / ZM4 / CP4): lipB, Octanoyltransferase (Q5NMY4; by sequence model)

Literature: PMID:9218413, PMID:14700636, PMID:15642479, PMID:16342964
